L-citrulline biosynthesis

Organism: Homo sapiens
Source: HumanCyc (gene list; steps from MetaCyc)

Identifier: CITRULBIO-PWY
Pathway class: L-citrulline Biosynthesis
Part of: superpathway of L-citrulline metabolism
Linked pathways: L-proline -> proline biosynthesis I; L-glutamine -> glutamine biosynthesis I
Expected taxonomic range: Mammalia
References: PMID 16082501, 10329997, 4083357, 7325229

Summary (from the reference record of this pathway):
General Background

L-citrulline is a non-standard amino acid that is not normally incorporated into proteins during protein synthesis. The name citrulline was coined in 1930 from Citrullus, the Latin name of the watermelon, from which it was first isolated. Free citrulline is formed mainly by catabolism of amino acids in the small intestine, as an intermediate in the conversion of ammonia to urea in the urea cycle, and as a by-product during the production of nitric oxide (see L-citrulline-nitric oxide cycle). In addition, citrulline is also formed by modification of arginine residues in proteins (see protein citrullination).

About This Pathway

Most of the citrulline circulating in the blood of mammals comes from glutamine conversion in enterocytes, the intetsinal absorptive cells found in the mucosa of the small intestine. Several other amino acids can also act as citrulline precursors, including glutamate, proline, and arginine. In rats, 28% of these metabolized amino acids are converted into citrulline. Two glutamate molecules are required for the synthesis of each citrulline molecule, only one of which can be substituted by another amino acid.

The citrulline that is formed in the intestinal mucosa enters the blood stream, and reaches the kidneys, where it is converted into arginine (see superpathway of L-citrulline metabolism). In adults, this citrulline to arginine conversion provides the body's full arginine requirements [PMID 16082501]. About 83% of the citrulline released from the intestine is metabolized by the kidneys [PMID 7325229], and the rest is used for nitric acid production within other tissues.

In newborn mammals, which have a much larger need for arginine, proline is the main source of citrulline synthesis in the gut [PMID 10329997]. In addition, in new borns conversion of citrulline to arginine is not limited to the kidneys, and occurs in the intestinal mucosa as well.

Inhibition of intestinal citrulline synthesis causes severe growth retardation [PMID 4083357].

Reactions in order:
1. H2O + L-glutamine => ammonia + H+ + L-glutamate (EC 3.5.1.2; GLUTAMIN-RXN)
   enzyme: glutaminase, gene not recorded (protein glutaminase, kidney isoform); activated by phosphate (allosteric); evidence: experimental, PMID 10719215. Note: Glutamine is the most abundant free α-amino acid in the human body. In plasma it functions as a nitrogen carrier between different tissues. It is involved in brain neurotransmitter synthesis, hepatic urea synthesis, renal ammoniagenesis, gluconeogenesis in both the liver and the kidney, and as a major respiratory fuel for many cells [PMID 6132422]. The catabolism of glutamine is initiated by mitochondrial glutaminases. Mammals typically express two forms of mitochondrial glutaminase. The liver type glutaminase is expressed only in adult liver tissue, while the kidney type glutaminase is expressed in kidney, brain, intestine, immune system cells, and in many transformed cells, as well as fetal liver cells [PMID 11130979]. The human glutaminase has not been purified yet, and much of the knowledge comes from the rat enzyme, which is almost identical (99.7% at the amino acid level over the C-terminal part of the protein). The enzyme is encoded by a single gene, which spans 84 kb and contains 19 exons [PMID 12963351]. The GLS gene codes for a 73 kDa precursor polypeptide, which includes a mitochondrial targeting signal and a proteolytic cleavage site. Upon entering the mitochondrion the protein is processed into two different forms - a larger 68 kDa subunit and a smaller 66 kDa subunit. Upon activation by phosphate, the two subunits form a heterotetramer, composed of one large subunit and three of the smaller subnits [PMID 2211660, 7836378]. The small subunit has been successfully expressed in a baculovirus expression system [PMID 10719215].
   enzyme: mitochondrial glutaminase precursor (kidney isoform), encoded by GLS; located in mitochondrion
   enzyme: Glutaminase liver isoform, mitochondrial, encoded by GLS2; located in mitochondrion
   enzyme: Asparagine synthetase [glutamine-hydrolyzing], encoded by ASNS
2. L-glutamate + ATP => ADP + L-glutamate-5-phosphate (EC 2.7.2.11; GLUTKIN-RXN)
   enzyme: γ-glutamyl kinase, encoded by ALDH18A1; located in mitochondrion; evidence: experimental, PMID 10037775, 8761662. Note: Formation of (S)-1-pyrroline-5-carboxylate (or L-glutamate 5-semialdehyde, which is in nonenzymatic equilibrium with it) from glutamate in humans is catalyzed by a single bifunctional enzyme with both γ-glutamyl kinase (EC 2.7.2.11) and γ-glutamyl phosphate reductase (EC 1.2.1.41) activities [PMID 8761662, 10037775], as is the case in plants [PMID 1384052]. This is in contrast to prokaryotes and lower eukaryotes such as Saccharomyces cerevisiae, in which these two reactions are catalyzed by two different enzymes [PMID 6933554]. This bifunctional enzyme exists in two forms, with the longer form (HsP5CS.long) containing two more amino acids than the short form (HsP5CS.short), a result of alternative splicing [PMID 10037775]. The combined enzymatic activity of this enzyme has been named (S)-1-pyrroline-5-carboxylate synthase, or P5CS for short. The two forms are found in many tissues, in a ratio of about 1:4 (short to long). The enzyme shows the highest expression in pancreas, ovary, testis, and kidney, followed by colon, small intestine, placenta, heart and skeletal muscle. Both forms were able to complement mutations in yeast in both functions. The short form was sensitive to inhibition by ornithine, while the long form was not [PMID 10037775]. The phenotypic features of deficiency of P5CS include joint hyperlaxity, skin hyperelasticity, cataract and mental retardation with hyperammonemia and low plasma levels of proline, citrulline and ornithine [PMID 8761662, 15517380].
3. H+ + L-glutamate-5-phosphate + NADPH => phosphate + L-glutamate γ-semialdehyde + NADP+ (EC 1.2.1.41; GLUTSEMIALDEHYDROG-RXN)
   enzyme: Gamma-glutamyl phosphate reductase, encoded by ALDH18A1; located in mitochondrion; evidence: PMID 8921385, 10037775, 8761662. Note: Formation of (S)-1-pyrroline-5-carboxylate (or L-glutamate 5-semialdehyde, which is in nonenzymatic equilibrium with it) from glutamate in humans is catalyzed by a single bifunctional enzyme with both γ-glutamyl kinase (EC 2.7.2.11) and γ-glutamyl phosphate reductase (EC 1.2.1.41) activities [PMID 8761662, 10037775], as is the case in plants [PMID 1384052]. This is in contrast to prokaryotes and lower eukaryotes such as Saccharomyces cerevisiae, in which these two reactions are catalyzed by two different enzymes [PMID 6933554]. This bifunctional enzyme exists in two forms, with the longer form (HsP5CS.long) containing two more amino acids than the short form (HsP5CS.short), a result of alternative splicing [PMID 10037775]. The combined enzymatic activity of this enzyme has been named (S)-1-pyrroline-5-carboxylate synthase, or P5CS for short. The two forms are found in many tissues, in a ratio of about 1:4 (short to long). The enzyme shows the highest expression in pancreas, ovary, testis, and kidney, followed by colon, small intestine, placenta, heart and skeletal muscle. Both forms were able to complement mutations in yeast in both functions. The short form was sensitive to inhibition by ornithine, while the long form was not [PMID 10037775]. The phenotypic features of deficiency of P5CS include joint hyperlaxity, skin hyperelasticity, cataract and mental retardation with hyperammonemia and low plasma levels of proline, citrulline and ornithine [PMID 8761662, 15517380].
4. an electron-transfer quinone + L-proline [in] => an electron-transfer quinol + H+ [in] + (S)-1-pyrroline-5-carboxylate [in] (EC 1.5.5.2; RXN-14903; location: inner membrane (sensu Gram-negative Bacteria))
   enzyme: proline dehydrogenase, encoded by PRODH; cofactors: FAD; located in mitochondrial inner membrane
5. H2O + H+ + (S)-1-pyrroline-5-carboxylate <=> L-glutamate γ-semialdehyde (SPONTPRO-RXN)
   no enzyme is linked to this step in the database
6. L-glutamate + L-glutamate 5-semialdehyde => L-ornithine + 2-oxoglutarate (EC 2.6.1.13; ORNITHINE-GLU-AMINOTRANSFERASE-RXN)
   enzyme: ornithine aminotransferase, encoded by OAT; cofactors: pyridoxal 5'-phosphate; located in mitochondrial lumen
   follows step 3
7. H2O + L-arginine => L-ornithine + urea (EC 3.5.3.1; ARGINASE-RXN)
   enzyme: arginase, encoded by ARG2; cofactors: Mn2+; inhibited by borate (noncompetitive), L-citrulline (noncompetitive), L-valine (noncompetitive), L-leucine (competitive), L-2-aminopentanoate (noncompetitive), L-isoleucine (noncompetitive), L-proline (noncompetitive); evidence: experimental, PMID 11370664, 16128822. Note: Arginase is an enzyme catalyzing the hydrolysis of arginine to form ornithine and urea through a metal-activated hydroxide mechanism [PMID 11258880]. In mammals two isozymes of arginase are recognized: A cytosolic form, arginase type 1 (AI), is highly expressed in the liver and is thought to be primarily involved in ureagenesis, and a mitochondrial form, arginase type 2 (AII), was reported to be widely expressed and to be involved in the biosynthesis of polyamines, the amino acids ornithine, proline, and glutamate, and in the inflammatory process, among others (see pathways superpathway of polyamine biosynthesis I, superpathway of polyamine biosynthesis II, arginine degradation I (arginase pathway) and L-proline biosynthesis III (from L-ornithine)). A more recent work, using in situ and quantitative PCR studies in mouse, reported that AI and not AII is the predominant isoform expressed during development and in the majority of organs [PMID 15050972]. While AI knockout mice die at the age of 10-12 days [PMID 12052859], the only phenotype of an AII knockout mouse was diminished fertility in homozygous males, supporting the observation that AII, which is highly expressed in prostate, is important for sperm function in semen [PMID 11154268, 15050972]. The human arginase type 2 is localized in the mitochondrial matrix [PMID 6408859]. It is found in many tissues, including kidney and prostate (where it is expressed most strongly), as well as brain, skeletal muscle, placenta, lung, mammary gland, macrophage, uterus, testis and gut [PMID 9256072]. Type II arginases are probably not a part of the urea cycle. It has been suggested that one of their main roles is to regulate nitric oxide production by limiting arginine availability for nitric oxide synthase [PMID 11370664].
   enzyme: Arginase-1, encoded by ARG1; located in cytoplasm
   enzyme: Arginase-2, mitochondrial, encoded by ARG2; located in mitochondrion
   enzyme: arginase, encoded by ARG1; activated by L-ornithine (allosteric), Mn2+ (allosteric); inhibited by D-octopine (noncompetitive), L-arginino-succinate (noncompetitive), L-lysine (competitive), homoarginine (competitive), L-canavanine (noncompetitive); evidence: experimental, PMID 2241902, 2515788. Note: Arginase is an enzyme catalyzing the hydrolysis of arginine to form ornithine and urea through a metal-activated hydroxide mechanism [PMID 11258880]. In mammals two isozymes of arginase are recognized: A cytosolic form, arginase type 1 (AI), is highly expressed in the liver and is thought to be primarily involved in ureagenesis, and a mitochondrial form, arginase type 2 (AII), was reported to be widely expressed and to be involved in the biosynthesis of polyamines, the amino acids ornithine, proline, and glutamate, and in the inflammatory process, among others. A more recent work, using in situ and quantitative PCR studies in mouse, reported that AI and not AII is the predominant isoform expressed during development and in the majority of organs [PMID 15050972]. While AI knockout mice die at the age of 10-12 days [PMID 12052859], the only phenotype of an AII knockout mouse was diminished fertility in homozygous males, supporting the observation that AII, which is highly expressed in prostate, is important for sperm function in semen [PMID 11154268, 15050972]. Human arginase type 1 is an important member of the urea cycle, and functions in the net production of urea for excretion of excess nitrogen. It is abundant in the liver of ureotelic animals (animals that excrete urate as the chief end-product of nitrogen metabolism). The human enzyme exists most likely as a trimer [PMID 11370664, 2515788] although there has been a claim that it exists as a monomer in its natural form [PMID 2241902].
8. L-ornithine + carbamoyl-phosphate <=> L-citrulline + H+ + phosphate (EC 2.1.3.3; ORNCARBAMTRANSFER-RXN)
   enzyme: ornithine carbamoyltransferase, encoded by OTC; activated by 2-mercaptoethanol; inhibited by L-2-aminopentanoate (competitive), Zn2+, dithiothreitol; evidence: experimental, PMID 893420, 3782067. Note: Ornithine carbamoyl transferase (OCT) is found in all biological kingdoms since it is a key enzyme in arginine biosynthesis and degradation (see the pathways L-arginine biosynthesis I (via L-ornithine), L-arginine biosynthesis II (acetyl cycle), L-arginine biosynthesis III (via N-acetyl-L-citrulline), arginine biosynthesis IV, and citrulline degradation). It is also one of the key enzymes of the urea cycle. The more common variety of the enzyme, called "anabolic" OCT, catalyzes the conversion of L-ornithine to citrulline, while the "catabolic" version, found in some bacterial species, catalyzes the reverse reaction, breaking citrulline to L-ornithine and carbamoyl-phosphate (for example, see ornithine carbamoyltransferase, catabolic from Halobacterium salinarum) [PMID 3109911]. The human enzyme is localized mostly in the liver and the intestinal mucosa [PMID 3275711]. Like all other OCTs, it is a trimeric complex, and is related to the aspartate carbamoyltransferase family. A good review of the structural and mechanistic aspects of the enzyme is given in [PMID 16082501]. Deleterious mutations in the human OTCase gene produce clinical hyperammonemia, with subsequent neurological symptoms or even death (ornithine transcarbamylase deficiency; OTCD). Approximately 140 mutations that give rise to OTCD have been identified [PMID 9686344], and several mutant enzymes have been purified and characterized biochemically [PMID 9065786, 9175746].
   enzyme: Ornithine carbamoyltransferase, mitochondrial, encoded by OTC; located in cytoplasm
   follows step 6

Genes (9): GLS, GLS2, ASNS, ALDH18A1, PRODH, OAT, ARG2, ARG1, OTC
